Transcription factor: Pou4f2 (POU domain, class 4, transcription factor 2)
Species: Mus musculus
Database: TRRUST v2
Content: regulatory links found by sentence-based text mining and checked by hand

Activated targets (1):
- Eomes (eomesodermin): PMID 18077589
